Orthopoxvirus protein L1
KEGG ortholog K24607
Symbol: L1R

## Pathways
* Virion - Orthopoxvirus (map03268)

## Functional classification
* KEGG Orthology (KO) > Brite Hierarchies > Viral protein families > Viral proteins
* KEGG Orthology (KO) > Brite Hierarchies > Viral protein families > Viral fusion proteins
* Viral proteins > dsDNA viruses > Poxviridae
* Viral fusion proteins > Unclassified viral fusion proteins > Poxviridae

## References
* Plucienniczak A et al. Nucleotide sequence of a cluster of early and late genes in a conserved segment of the vaccinia virus genome. Nucleic Acids Res 13:985-98 (1985) PMID:2987815
* Ravanello MP and Hruby DE. Conditional lethal expression of the vaccinia virus L1R myristylated protein reveals a role in virion assembly. J Virol 68:6401-10 (1994) PMID:8083978
